SCEL: pathway-derived functional interactions
Reactome functional interaction network. Organism: Homo sapiens.

SCEL is acted on by [expression control] NFKB1.